Organism: Mus musculus
Source: CORUM 5.0

Subunits:
- Cd6
- Lcp2
- Zap70

Complex: CD6–SLP-76-Zap70 complex